EC 1.5.1.3: dihydrofolate reductase (BRENDA) (part 4 of 34)
Reaction: 5,6,7,8-tetrahydrofolate + NADP+ = 7,8-dihydrofolate + NADPH + H+

Natural substrates and products:
- dihydrofolate reductase deficient mutant needs thymidine for growth, pathway overview; Leishmania major [Nare 1997]
- in Cryptosporidium, DHFR and thymidylate synthase are present as a bifunctional enzyme, DHFR-TS; Cryptosporidium hominis [Bolstad 2008]
- key enzyme in the biosynthesis of purines, pyrimidines and several amino acids; Candida albicans, Bos taurus [Baccanari 1989, Baumann 1975]
- knockout mutants with either no pteridine reductase or dihydrofolate reductase activity revealed in comparison to wild-type that 90% of the cellular dihydrofolate reduction activity belongs to DHFR and 10% of the cellular dihydrofolate reductase activity belongs to pteridine reductase; Leishmania major [Nare 1997]
- the bifunctional folate and pyrimidine-metabolising enzyme dihydrofolate reductase-thymidylate synthase dihydrofolate reductase-thymidylate synthase is expressed from a single gene as a homodimer comprising of an N-terminal DHFR domain fused via a linker peptide to a thymidylate synthase domain at the C-terminus; Trypanosoma brucei, Trypanosoma brucei 427 [Gibson 2016]
- 10-formyl-dihydrofolate + NADPH + H+ -> 10-formyl-tetrahydrofolate + NADP+ (the enzyme is involved in the folate recycling pathway); Escherichia coli, Escherichia coli K12 [Sah 2018]
- 7,8-dihydrobiopterin + NADPH + H+ -> 5,6,7,8-tetrahydrobiopterin + NADP+; Trypanosoma cruzi, Trypanosoma brucei brucei [Labine 2020, Tassone 2021]
- 7,8-dihydrofolate + NADH + H+ -> 5,6,7,8-tetrahydrofolate + NAD+; Mycobacterium tuberculosis [Czekster 2011]
- 7,8-dihydrofolate + NADPH + H+ -> 5,6,7,8-tetrahydrofolate + NADP+; Babesia gibsoni, Escherichia coli, Toxoplasma gondii, Homo sapiens, Bacillus anthracis, Pneumocystis carinii, Pneumocystis jirovecii, [Candida] glabrata, Staphylococcus aureus, Trypanosoma brucei, Mycobacterium tuberculosis, Candida albicans, Moritella profunda, Bombyx mori, Geobacillus stearothermophilus, Trypanosoma cruzi, Trypanosoma brucei brucei [Aboge 2008, Gangjee 2008c, Groff 2009, Bourne 2009, Cody 2009b, Gangjee 2009a, Liu 2009, Banjanac 2009, Gangjee 2008d, Beierlein 2008, Gangjee 2009b, Frey 2009, Bennett 2009, Sanchez-del-Campo 2009, Heaslet 2009, Vanichtanankul 2011, Yokota 2010, Kamath 2010, Czekster 2011, Liu 2013, Horiuchi 2010, Paulsen 2013, Evans 2010, Stojkovic 2012, Beierlein 2010]
- 7,8-dihydrofolate + NADPH + H+ -> 5,6,7,8-tetrahydrofolate + NADP+; further papers [Wang 2012, Oyeyemi 2010, Kimuda 2019, Tassone 2021]
- 7,8-dihydrofolate + NADPH + H+ -> 5,6,7,8-tetrahydrofolate + NADP+ (best substrate); Trypanosoma cruzi [Labine 2020]
- 7,8-dihydrofolate + NADPH + H+ -> 5,6,7,8-tetrahydrofolate + NADP+ (the enzyme is involved in the folate recycling pathway); Escherichia coli, Escherichia coli K12 [Sah 2018]
- 7,8-dihydrofolate + NADPH + H+ -> 5,6,7,8-tetrahydrofolate + NADP+ (the reaction is essential in DNA synthesis); Mycobacterium tuberculosis [Kumar 2010]
- 7,8-dihydrofolate + NADPH + H+ <=> 5,6,7,8-tetrahydrofolate + NADP+; Plasmodium falciparum, Homo sapiens, Pneumocystis carinii, Pneumocystis jirovecii, Schistosoma mansoni, Klebsiella pneumoniae, Toxoplasma gondii, Enterococcus faecalis, Enterococcus faecalis ATCC 29212, Trypanosoma cruzi, Leishmania braziliensis, Leishmania panamensis, Cryptosporidium hominis, Escherichia coli, Mus musculus, Rattus norvegicus, Trypanosoma brucei, Trypanosoma brucei 427, Brugia malayi [Adane 2009, Adane 2008, Cody 2015, Serrao 2017, Cody 2013, Lamb 2014, Sharma 2013, Bourne 2014, Osorio 2013, Kumar 2014, Srinivasan 2015a, Srinivasan 2015b, Hughes 2015, Gibson 2016, Lim 2014, Liu 2014, Perez-Abraham 2016, Wang 2016]
- 7,8-dihydrofolate + NADPH -> 5,6,7,8-tetrahydrofolate + NADP+; Homo sapiens, Mammalia, Leishmania major [Kraut 1987, Huennekens 1976, Nare 1997]
- 7,8-dihydrofolate + NADPH -> 5,6,7,8-tetrahydrofolate + NADP+ (DHFR activity is not essential for virus replication); Plasmodium vivax [Tahar 2001]
- 7,8-dihydrofolate + NADPH -> 5,6,7,8-tetrahydrofolate + NADP+ (directly correlated with thymidylate synthesis); Bacteria [Kraut 1987]
- 7,8-dihydrofolate + NADPH -> 5,6,7,8-tetrahydrofolate + NADP+ (key enzyme in biosynthesis of purines, pyrimidines and several amino acids); Candida albicans [Baccanari 1989]
- 7,8-dihydrofolate + NADPH -> 5,6,7,8-tetrahydrofolate + NADP+ (key role in thymidylate biosynthesis); Homo sapiens [Jarabak 1971]
- 7,8-dihydrofolate + NADPH -> 5,6,7,8-tetrahydrofolate + NADP+ (maintainance of adequate levels of fully reduced folate in metabolism of proliferating cells); Gallus gallus, Bacteria, Sus scrofa, Bos taurus, Cricetulus sp. [Kraut 1987, Huennekens 1976]
- biopterin + NADPH + H+ -> 7,8-dihydrobiopterin + NADP+ (reaction of EC 1.5.1.33); Trypanosoma brucei brucei [Tassone 2021]
- folate + NADPH + H+ -> 7,8-dihydrofolate + NADP+; Trypanosoma cruzi, Trypanosoma brucei brucei [Kimuda 2019, Tassone 2021]

Substrates and products:
- 3-acetylpyridine adenine dinucleotide + dihydrofolate: rapid equilibrium random mechanism; Escherichia coli [Stone 1988]
- NADPH + dihydrofolate: steady-state random mechanism; Escherichia coli [Stone 1988]
- a bifunctional enzyme with dihydrofolate reductase and thymidylate synthase activities, overview; Babesia gibsoni [Aboge 2008]
- although presumably not its primary physiological functions, this SDR pteridine reductase also exhibits dihydrofolate reductase (DHFR) activity in vitro. Substrate specificity, overview. No activity with biopterin and folate; Trypanosoma cruzi [Labine 2020]
- assay method development; Rattus norvegicus [Stanley 1971]
- both dihydrolfolate reductase and thymidylate synthase are substrates for UBC9-catalyzed modification with small ubiquitin-like modifier-1; Homo sapiens [Anderson 2007]
- dihydrofolate reductase is a substrate of ubiquitin ligase MDM2. MDM2 binds directly to dihydrofolate reductase and catalyzes its monoubiquitination. It reduces dihydrofolate reductase activity in a p53-independent manner, but has no effect on the steady-state level of expression. the ability of MDM2 to inhibit dihydrofolate reductase deoends on an active MDM2 RING-finger domain; Homo sapiens [Maguire 2008]
- enzyme activity decreases with increasing pressure. The Km values for dihydrofolate and NADPH are slightly higher at 200 MPa than at atmospheric pressure. The hydride transfer step is insensitive to pressure, while the dissociation constants of substrates and cofactors increase with pressure; Escherichia coli [Ohmae 2008]
- equilibrium strongly favors tetrahydrofolate production; Gallus gallus, Sus scrofa, Bos taurus, Cricetulus sp. [Huennekens 1976]
- free energy perturbation with molecular dynamics simulations of dihydrofolate reductase in complex with dihydrofolate. In the Michaelis complex the pKa is modulated by the Met20 loop fluctuations, providing the largest pKa shift in substrates with a tightly closed loop conformation, in the partially closed/open substrates, the pKa is similar to that in the occluded complex. Conducive to the protonation, tightly closing the Met20 loop enhances the interactions of the cofactor and the substrate with the Met20 side chain and aligns the nicotinamide ring of the cofactor coplanar with the pterin ring of the substrate; Escherichia coli [Khavrutskii 2007]
- molecular mechanism of the distinct differences in substrate channeling behavior between Toxoplasma gondii TS-DHFR and Cryptosporidium hominis TS-DHFR, overview; Toxoplasma gondii [Sharma 2013]
- no activity with 7,8-dihydrobiopterin and biopterin; Crithidia fasciculata, Strigomonas oncopelti [Gutteridge 1969]
- no activity with folate, sepiapterin, isoxanthopterin, leucopterin; Crithidia fasciculata [Oe 1983]
- no activity with folic acid and the structurally related pterins (biopterin, dihydrobiopterin, sepiapterin and neopterin) as substrates by enzyme DHFR-TS; Trypanosoma brucei, Trypanosoma brucei 427 [Gibson 2016]
- no activity with pterins; Leishmania major [Nare 1997]
- substrate binding site analysis, overview; Schistosoma mansoni [Serrao 2017]
- 10-formyl-dihydrofolate + NADPH + H+ -> 10-formyl-tetrahydrofolate + NADP+; Escherichia coli, Escherichia coli K12 [Sah 2018]
- 6-hydroxymethylpterin + NADPH -> 6-hydroxymethyl-7,8-dihydropterin + NADP+; Crithidia fasciculata [Oe 1983]
- 6-methylpterin + NADPH -> 6-methyl-7,8-dihydropterin + NADP+; Crithidia fasciculata [Oe 1983]
- 7,8-dihydrobiopterin + NADPH + H+ -> 5,6,7,8-tetrahydrobiopterin + NADP+ (high activity, see also EC 1.5.1.33); Trypanosoma cruzi [Labine 2020]
- 7,8-dihydrofolate + acetylpyridine adenine nucleotide, reduced -> 5,6,7,8-tetrahydrofolate + acetylpyridine adenine nucleotide, oxidized; Escherichia coli [Stone 1988]
- 7,8-dihydrofolate + NADH + H+ <=> 5,6,7,8-tetrahydrofolate + NAD+; Escherichia coli, Escherichia coli MB 1428 / B / ATCC 11303 [Kraut 1987, Poe 1972]
- 7,8-dihydrofolate + NADPH + H+ -> 5,6,7,8-tetrahydrofolate + NADP+; Halalkalibacterium halodurans, Halalkalibacterium halodurans C-125, Plasmodium falciparum, Escherichia coli, Homo sapiens, Danio rerio, Mycobacterium avium, Stenotrophomonas maltophilia, Trypanosoma cruzi, Mycobacterium tuberculosis, Thermotoga maritima, Thermotoga maritima DSM 3109, Escherichia coli K12, Haloarcula japonica, Haloarcula japonica TR-1, Lactiplantibacillus plantarum, Methylorubrum extorquens, Plasmodium knowlesi, Plasmodium knowlesi H, Brugia malayi, Wuchereria bancrofti [Redecke 2007, Japrung 2007, Feng 2008, Ohmae 2008, Kao 2008, Boeck 2007, Kamchonwongpaisan 2007, Takahashi 2007, Navarro-Martinez 2007, Volpato 2007, Sandefur 2007, Schormann 2008, Izbicka 2009, Kumar 2010, Loveridge 2009, Guo 2013, Sah 2018, Adesina 2021, Miyashita 2017, Khiralla 2019, Burton 2018, Ittarat 2018, Tobias 2018, Rodrigues 2019]
- 7,8-dihydrofolate + NADPH + H+ -> 5,6,7,8-tetrahydrofolate + NADP+ (DHFR catalyzes hydride transfer from the cofactor NADPH to 7,8-dihydrofolate to produce tetrahydrofolate requiring electrostatic complementarity between the enzyme and the transition state); Escherichia coli [Groff 2009]
- 7,8-dihydrofolate + NADPH + H+ -> 5,6,7,8-tetrahydrofolate + NADP+ (assay at 37°C); Homo sapiens [McGuire 2009]
- 7,8-dihydrofolate + NADPH + H+ -> 5,6,7,8-tetrahydrofolate + NADP+ (the conserved residues Leu28, Val31, Ile50 and Leu54 forming a hydrophobic pocket in the enzyme are the binding site for the p-aminobenzamide moiety of the substrate dihydrofolate); Staphylococcus aureus [Oefner 2009]
- 7,8-dihydrofolate + NADPH + H+ <=> 5,6,7,8-tetrahydrofolate + NADP+; Strigomonas oncopelti, Tequatrovirus T4, Burkholderia cepacia, Neisseria gonorrhoeae [Gutteridge 1969, Erickson 1973, Burns 1989, Baccanari 1984]

References:
[Kraut 1987] Kraut, J.; Matthews, D.A. Dihydrofolate reductase (1987), Biol. Macromol. and Assem. (Junak, F. , McPherson, eds. ), 3, 1-71.
[Huennekens 1976] Huennekens, F.M.; Vitols, K.S.; Whiteley, J.M.; Neef, V.G. Dihydrofolate reductase (1976), Methods Cancer Res., 13, 199-225.
[Stone 1988] Stone, S.R.; Morrison, J.F. Dihydrofolate reductase from Escherichia coli: the kinetic mechanism with NADPH and reduced acetylpyridine adenine dinucleotide phosphate as substrates (1988), Biochemistry, 27, 5493-5499.
[Poe 1972] Poe, M.; Greenfield, N.J.; Hirshfield, J.M.; Williams, M.N.; Hoogsteen, K. Dihydrofolate reductase. Purification and characterization of the enzyme from an amethopterin-resistant mutant of Escherichia coli (1972), Biochemistry, 11, 1023-1030.
[Gutteridge 1969] Gutteridge, W.E.; McCormack, J.J.; Jaffee, J.J. Presence and properties of dihydrofolate reductases within the genus Crithidia (1969), Biochim. Biophys. Acta, 178, 453-458.
[Oe 1983] Oe, H.; Kohashi, M.; Iwai, K. The occurence and properties of pteridine reductase: dihydrofolate reductase in Crithidia fasciculata (1983), Agric. Biol. Chem., 47, 251-258.
[Erickson 1973] Erickson, J.S.; Mathews, C.K. Dihydrofolate reductases of Escherichia coli and bacteriophage Tr. A spectrofluorometric study (1973), Biochemistry, 12, 372-380.
[Baccanari 1989] Baccanari, D.P.; Tansik, R.L.; Joyner, S.S.; Fling, M.E.; Smith, P.L. Characterization of Candida albicans dihydrofolate reductase (1989), J. Biol. Chem., 264, 1100-1107.
[Burns 1989] Burns, J.L.; Lien, D.M.; Hedin, L.A. Isolation and characterization of dihydrofolate reductase from trimethoprim-susceptible and trimethoprim-resistant Pseudomonas cepacia (1989), Antimicrob. Agents Chemother., 33, 1247-1251.
[Baccanari 1984] Baccanari, D.P.; Tansik, R.L.; Paterson, S.J.; Stone, D. Characterization and amino acid sequence of Neisseria gonorrhoeae dihydrofolate reductase (1984), J. Biol. Chem., 259, 12291-12298.
[Stanley 1971] Stanley, B.G.; Neal, G.E.; Williams, D.C. Dihydrofolic reductase (5,6,7,8-tetrahydrofolate:NADP oxidoreductase, EC 1.5.1.3) (1971), Methods Enzymol., 18B, 775-779.
[Jarabak 1971] Jarabak, J.; Bachur, N.R. A soluble dihydrofolate reductase from human placenta: purification and properties (1971), Arch. Biochem. Biophys., 142, 417-425.
[Baumann 1975] Baumann, H.; Wilson, K.L. Dihydrofolate reductase from bovine liver. Enzymatic and structural properties (1975), Eur. J. Biochem., 60, 9-15.
[Tahar 2001] Tahar, R.; de Pecoulas, P.E.; Basco, L.K.; Chiadmi, M.; Mazabraud, A. Kinetic properties of dihydrofolate reductase from wild-type and mutant Plasmodium vivax expressed in Escherichia coli (2001), Mol. Biochem. Parasitol., 113, 241-249.
[Nare 1997] Nare, B.; Hardy, L.W.; Beverley, S.M. The roles of pteridine reductase 1 and dihydrofolate reductase-thymidylate synthase in pteridine metabolism in the protozoan parasite Leishmania major (1997), J. Biol. Chem., 272, 13883-13891.
[Redecke 2007] Redecke, L.; Brehm, M.A.; Bredehorst, R. Cloning and characterization of dihydrofolate reductase from a facultative alkaliphilic and halotolerant bacillus strain (2007), Extremophiles, 11, 75-83.
[Japrung 2007] Japrung, D.; Leartsakulpanich, U.; Chusacultanachai, S.; Yuthavong, Y. Conflicting requirements of Plasmodium falciparum dihydrofolate reductase mutations conferring resistance to pyrimethamine-WR99210 combination (2007), Antimicrob. Agents Chemother., 51, 4356-4360.
[Feng 2008] Feng, J.; Goswami, S.; Howell, E.E. R67, the other dihydrofolate reductase: rational design of an alternate active site configuration (2008), Biochemistry, 47, 555-565.
[Ohmae 2008] Ohmae, E.; Tatsuta, M.; Abe, F.; Kato, C.; Tanaka, N.; Kunugi, S.; Gekko, K. Effects of pressure on enzyme function of Escherichia coli dihydrofolate reductase (2008), Biochim. Biophys. Acta, 1784, 1115-1121.
[Maguire 2008] Maguire, M.; Nield, P.C.; Devling, T.; Jenkins, R.E.; Park, B.K.; Polanski, R.; Vlatkovic, N.; Boyd, M.T. MDM2 regulates dihydrofolate reductase activity through monoubiquitination (2008), Cancer Res., 68, 3232-3242.
[Anderson 2007] Anderson, D.D.; Woeller, C.F.; Stover, P.J. Small ubiquitin-like modifier-1 (SUMO-1) modification of thymidylate synthase and dihydrofolate reductase (2007), Clin. Chem. Lab. Med., 45, 1760-1763.
[Kao 2008] Kao, T.T.; Wang, K.C.; Chang, W.N.; Lin, C.Y.; Chen, B.H.; Wu, H.L.; Shi, G.Y.; Tsai, J.N.; Fu, T.F. Characterization and comparative studies of zebrafish and human recombinant dihydrofolate reductases-inhibition by folic acid and polyphenols (2008), Drug Metab. Dispos., 36, 508-516.
[Boeck 2007] Boeck, R.A.; Soulages, J.L.; Barrow, W.W. Substrate and inhibitor specificity of Mycobacterium avium dihydrofolate reductase (2007), FEBS J., 274, 3286-3298.
[Kamchonwongpaisan 2007] Kamchonwongpaisan, S.; Vanichtanankul, J.; Taweechai, S.; Chitnumsub, P.; Yuthavong, Y. The role of tryptophan-48 in catalysis and binding of inhibitors of Plasmodium falciparum dihydrofolate reductase (2007), Int. J. Parasitol., 37, 787-793.
[Takahashi 2007] Takahashi, H.; Arai, M.; Takenawa, T.; Sota, H.; Xie, Q.H.; Iwakura, M. Stabilization of hyperactive dihydrofolate reductase by cyanocysteine-mediated backbone cyclization (2007), J. Biol. Chem., 282, 9420-9429.
[Navarro-Martinez 2007] Navarro-Martinez, M.D.; Cabezas-Herrera, J.; Garcia-Canovas, F.; Rodriguez-Lopez, J.N. Inhibition of Stenotrophomonas maltophilia dihydrofolate reductase by methotrexate: a single slow-binding process (2007), J. Enzyme Inhib. Med. Chem., 22, 377-382.
[Volpato 2007] Volpato, J.P.; Fossati, E.; Pelletier, J.N. Increasing methotrexate resistance by combination of active-site mutations in human dihydrofolate reductase (2007), J. Mol. Biol., 373, 599-611.
[Sandefur 2007] Sandefur, C.I.; Wooden, J.M.; Quaye, I.K.; Sirawaraporn, W.; Sibley, C.H. Pyrimethamine-resistant dihydrofolate reductase enzymes of Plasmodium falciparum are not enzymatically compromised in vitro (2007), Mol. Biochem. Parasitol., 154, 1-5.
[Khavrutskii 2007] Khavrutskii, I.V.; Price, D.J.; Lee, J.; Brooks, C.L. Conformational change of the methionine 20 loop of Escherichia coli dihydrofolate reductase modulates pKa of the bound dihydrofolate (2007), Protein Sci., 16, 1087-1100.
[Schormann 2008] Schormann, N.; Senkovich, O.; Walker, K.; Wright, D.L.; Anderson, A.C.; Rosowsky, A.; Ananthan, S.; Shinkre, B.; Velu, S.; Chattopadhyay, D. Structure-based approach to pharmacophore identification, in silico screening, and three-dimensional quantitative structure-activity relationship studies for inhibitors of Trypanosoma cruzi dihydrofolate reductase function (2008), Proteins, 73, 889-901.
[Aboge 2008] Aboge, G.O.; Jia, H.; Terkawi, M.A.; Goo, Y.K.; Nishikawa, Y.; Sunaga, F.; Namikawa, K.; Tsuji, N.; Igarashi, I.; Suzuki, H.; Fujisaki, K.; Xuan, X. Cloning, expression and characterization of Babesia gibsoni dihydrofolate reductase-thymidylate synthase: inhibitory effect of antifolates on its catalytic activity and the parasite proliferation (2008), Antimicrob. Agents Chemother., 52, 4072-4080.
[Gangjee 2008c] Gangjee, A.; Qiu, Y.; Li, W.; Kisliuk, R.L. Potent dual thymidylate synthase and dihydrofolate reductase inhibitors: classical and nonclassical 2-amino-4-oxo-5-arylthio-substituted-6-methylthieno[2,3-d]pyrimidine antifolates (2008), J. Med. Chem., 51, 5789-5797.
[Oefner 2009] Oefner, C.; Parisi, S.; Schulz, H.; Lociuro, S.; Dale, G.E. Inhibitory properties and X-ray crystallographic study of the binding of AR-101, AR-102 and iclaprim in ternary complexes with NADPH and dihydrofolate reductase from Staphylococcus aureus (2009), Acta Crystallogr. Sect. D, 65, 751-757.
[Groff 2009] Groff, D.; Thielges, M.C.; Cellitti, S.; Schultz, P.G.; Romesberg, F.E. Efforts toward the direct experimental characterization of enzyme microenvironments: tyrosine100 in dihydrofolate reductase (2009), Angew. Chem. Int. Ed. Engl., 48, 3478-3481.
[Bourne 2009] Bourne, C.R.; Bunce, R.A.; Bourne, P.C.; Berlin, K.D.; Barrow, E.W.; Barrow, W.W. Crystal structure of Bacillus anthracis dihydrofolate reductase with the dihydrophthalazine-based trimethoprim derivative RAB1 provides a structural explanation of potency and selectivity (2009), Antimicrob. Agents Chemother., 53, 3065-3073.
[McGuire 2009] McGuire, J.J.; Haile, W.H. Metabolism-blocked antifolates as potential anti-rheumatoid arthritis agents: 4-amino-4-deoxy-5,8,10-trideazapteroyl-D,L-4-methyleneglutamic acid (CH-1504) and its analogs (2009), Biochem. Pharmacol., 77, 1161-1172.
[Cody 2009b] Cody, V.; Pace, J.; Makin, J.; Piraino, J.; Queener, S.F.; Rosowsky, A. Correlations of inhibitor kinetics for Pneumocystis jirovecii and human dihydrofolate reductase with structural data for human active site mutant enzyme complexes (dagger) (double dagger) (2009), Biochemistry, 48, 1702-1711.
[Gangjee 2009a] Gangjee, A.; Li, W.; Lin, L.; Zeng, Y.; Ihnat, M.; Warnke, L.A.; Green, D.W.; Cody, V.; Pace, J.; Queener, S.F. Design, synthesis, and X-ray crystal structures of 2,4-diaminofuro[2,3-d]pyrimidines as multireceptor tyrosine kinase and dihydrofolate reductase inhibitors (2009), Bioorg. Med. Chem., 17, 7324-7336.
[Izbicka 2009] Izbicka, E.; Diaz, A.; Streeper, R.; Wick, M.; Campos, D.; Steffen, R.; Saunders, M. Distinct mechanistic activity profile of pralatrexate in comparison to other antifolates in in vitro and in vivo models of human cancers (2009), Cancer Chemother. Pharmacol., 64, 993-999.
[Liu 2009] Liu, J.; Bolstad, D.B.; Smith, A.E.; Priestley, N.D.; Wright, D.L.; Anderson, A.C. Probing the active site of Candida glabrata dihydrofolate reductase with high resolution crystal structures and the synthesis of new inhibitors (2009), Chem. Biol. Drug Des., 73, 62-74.
[Adane 2009] Adane, L.; Patel, D.S.; Bharatam, P.V. Shape- and chemical feature-based 3D-pharmacophore model generation and virtual screening: identification of potential leads for P. falciparum DHFR enzyme inhibition (2009), Chem. Biol. Drug Des., 75, 115-126.
[Adane 2008] Adane, L.; Bharatam, P.V. Modelling and informatics in the analysis of P. falciparum DHFR enzyme inhibitors (2008), Curr. Med. Chem., 15, 1552-1569.
[Banjanac 2009] Banjanac, M.; Tatic, I.; Ivezic, Z.; Tomic, S.; Dumic, J. Pyrimido-pyrimidines: A novel class of dihydrofolate reductase inhibitors (2009), Food Technol. Biotechnol., 47, 236-245.
[Gangjee 2008d] Gangjee, A.; Adair, O.O.; Pagley, M.; Queener, S.F. N9-substituted 2,4-diaminoquinazolines: synthesis and biological evaluation of lipophilic inhibitors of Pneumocystis carinii and Toxoplasma gondii dihydrofolate reductase (2008), J. Med. Chem., 51, 6195-6200.
[Bolstad 2008] Bolstad, D.B.; Bolstad, E.S.; Frey, K.M.; Wright, D.L.; Anderson, A.C. Structure-based approach to the development of potent and selective inhibitors of dihydrofolate reductase from Cryptosporidium (2008), J. Med. Chem., 51, 6839-6852.
[Beierlein 2008] Beierlein, J.M.; Frey, K.M.; Bolstad, D.B.; Pelphrey, P.M.; Joska, T.M.; Smith, A.E.; Priestley, N.D.; Wright, D.L.; Anderson, A.C. Synthetic and crystallographic studies of a new inhibitor series targeting Bacillus anthracis dihydrofolate reductase (2008), J. Med. Chem., 51, 7532-7540.
[Gangjee 2009b] Gangjee, A.; Li, W.; Kisliuk, R.L.; Cody, V.; Pace, J.; Piraino, J.; Makin, J. Design, synthesis, and X-ray crystal structure of classical and nonclassical 2-amino-4-oxo-5-substituted-6-ethylthieno[2,3-d]pyrimidines as dual thymidylate synthase and dihydrofolate reductase inhibitors and as potential antitumor agents (2009), J. Med. Chem., 52, 4892-4902.
[Frey 2009] Frey, K.M.; Liu, J.; Lombardo, M.N.; Bolstad, D.B.; Wright, D.L.; Anderson, A.C. Crystal structures of wild-type and mutant methicillin-resistant Staphylococcus aureus dihydrofolate reductase reveal an alternate conformation of NADPH that may be linked to trimethoprim resistance (2009), J. Mol. Biol., 387, 1298-1308.
[Bennett 2009] Bennett, B.C.; Wan, Q.; Ahmad, M.F.; Langan, P.; Dealwis, C.G. X-ray structure of the ternary MTX-NADPH complex of the anthrax dihydrofolate reductase: a pharmacophore for dual-site inhibitor design (2009), J. Struct. Biol., 166, 162-171.
[Kumar 2010] Kumar, M.; Vijayakrishnan, R.; Subba Rao, G. In silico structure-based design of a novel class of potent and selective small peptide inhibitor of Mycobacterium tuberculosis dihydrofolate reductase, a potential target for anti-TB drug discovery (2010), Mol. Divers., 14, 5955-60.
[Sanchez-del-Campo 2009] Sanchez-del-Campo, L.; Tarraga, A.; Montenegro, M.F.; Cabezas-Herrera, J.; Rodriguez-Lopez, J.N. Melanoma activation of 3-o-(3,4,5-trimethoxybenzoyl)-(-)-epicatechin to a potent irreversible inhibitor of dihydrofolate reductase (2009), Mol. Pharm., 6, 883-894.
[Heaslet 2009] Heaslet, H.; Harris, M.; Fahnoe, K.; Sarver, R.; Putz, H.; Chang, J.; Subramanyam, C.; Barreiro, G.; Miller, J. Structural comparison of chromosomal and exogenous dihydrofolate reductase from Staphylococcus aureus in complex with the potent inhibitor trimethoprim (2009), Proteins, 76, 706-717.
[Vanichtanankul 2011] Vanichtanankul, J.; Taweechai, S.; Yuvaniyama, J.; Vilaivan, T.; Chitnumsub, P.; Kamchonwongpaisan, S.; Yuthavong, Y. Trypanosomal dihydrofolate reductase reveals natural antifolate resistance (2011), ACS Chem. Biol., 6, 905-911.
[Yokota 2010] Yokota, A.; Takahashi, H.; Takenawa, T.; Arai, M. Probing the roles of conserved arginine-44 of Escherichia coli dihydrofolate reductase in its function and stability by systematic sequence perturbation analysis (2010), Biochem. Biophys. Res. Commun., 391, 1703-1707.
[Kamath 2010] Kamath, G.; Howell, E.; Agarwal, P. The tail wagging the dog: Insights into catalysis in R67 dihydrofolate reductase (2010), Biochemistry, 49, 9078-9088.
[Czekster 2011] Czekster, C.M.; Vandemeulebroucke, A.; Blanchard, J.S. Kinetic and chemical mechanism of the dihydrofolate reductase from Mycobacterium tuberculosis (2011), Biochemistry, 50, 367-375.
[Liu 2013] Liu, C.T.; Wang, L.; Goodey, N.M.; Hanoian, P.; Benkovic, S.J. Temporally overlapped but uncoupled motions in dihydrofolate reductase catalysis (2013), Biochemistry, 52, 5332-5334.
[Horiuchi 2010] Horiuchi, Y.; Ohmae, E.; Tate, S.; Gekko, K. Coupling effects of distal loops on structural stability and enzymatic activity of Escherichia coli dihydrofolate reductase revealed by deletion mutants (2010), Biochim. Biophys. Acta, 1804, 846-855.
[Paulsen 2013] Paulsen, J.L.; Viswanathan, K.; Wright, D.L.; Anderson, A.C. Structural analysis of the active sites of dihydrofolate reductase from two species of Candida uncovers ligand-induced conformational changes shared among species (2013), Bioorg. Med. Chem. Lett., 23, 1279-1284.
[Evans 2010] Evans, R.M.; Behiry, E.M.; Tey, L.H.; Guo, J.; Loveridge, E.J.; Allemann, R.K. Catalysis by dihydrofolate reductase from the psychropiezophile Moritella profunda (2010), ChemBioChem, 11, 2010-2017.
[Stojkovic 2012] Stojkovic, V.; Perissinotti, L.L.; Willmer, D.; Benkovic, S.J.; Kohen, A. Effects of the donor-acceptor distance and dynamics on hydride tunneling in the dihydrofolate reductase catalyzed reaction (2012), J. Am. Chem. Soc., 134, 1738-1745.
[Beierlein 2010] Beierlein, J.M.; Karri, N.G.; Anderson, A.C. Targeted mutations of Bacillus anthracis dihydrofolate reductase condense complex structure-activity relationships (2010), J. Med. Chem., 53, 7327-7336.
[Wang 2012] Wang, W.; Gao, J.; Wang, J.; Liu, C.; Meng, Y. Cloning, expression and enzymatic properties analysis of dihydrofolate reductase gene from the silkworm, Bombyx mori (2012), Mol. Biol. Rep., 39, 10285-10291.
[Oyeyemi 2010] Oyeyemi, O.A.; Sours, K.M.; Lee, T.; Resing, K.A.; Ahn, N.G.; Klinman, J.P. Temperature dependence of protein motions in a thermophilic dihydrofolate reductase and its relationship to catalytic efficiency (2010), Proc. Natl. Acad. Sci. USA, 107, 10074-10079.
[Cody 2015] Cody, V.; Pace, J.; Namjoshi, O.; Gangjee, A. Structure-activity correlations for three pyrido[2,3-d]pyrimidine antifolates binding to human and Pneumocystis carinii dihydrofolate reductase (2015), Acta Crystallogr. Sect. F, 71, 799-803 .
[Serrao 2017] Serrao, V.; Romanello, L.; Cassago, A.; de Souza, J.; Cheleski, J.; DeMarco, R.; Brandao-Neto, J.; Pereira, H. Structure and kinetics assays of recombinant Schistosoma mansoni dihydrofolate reductase (2017), Acta Trop., 170, 190-196 .
[Cody 2013] Cody, V.; Pace, J.; Queener, S.; Adair, O.; Gangjee, A. Kinetic and structural analysis for potent antifolate inhibition of Pneumocystis jirovecii, Pneumocystis carinii, and human dihydrofolate reductases and their active-site variants (2013), Antimicrob. Agents Chemother., 57, 2669-2677 .
[Lamb 2014] Lamb, K.M.; Lombardo, M.N.; Alverson, J.; Priestley, N.D.; Wright, D.L.; Anderson, A.C. Crystal structures of Klebsiella pneumoniae dihydrofolate reductase bound to propargyl-linked antifolates reveal features for potency and selectivity (2014), Antimicrob. Agents Chemother., 58, 7484-7491 .
[Sharma 2013] Sharma, H.; Landau, M.; Vargo, M.; Spasov, K.; Anderson, K. First three-dimensional structure of Toxoplasma gondii thymidylate synthase-dihydrofolate reductase Insights for catalysis, interdomain interactions, and substrate channeling (2013), Biochemistry, 52, 7305-7317 .
[Bourne 2014] Bourne, C.; Wakeham, N.; Webb, N.; Nammalwar, B.; Bunce, R.; Berlin, K.; Barrow, W. The structure and competitive substrate inhibition of dihydrofolate reductase from Enterococcus faecalis reveal restrictions to cofactor docking (2014), Biochemistry, 53, 1228-1238 .
[Osorio 2013] Osorio, E.; Aguilera, C.; Naranjo, N.; Mari­n, M.; Muskus, C. Biochemical characterization of the bifunctional enzyme dihydrofolate reductase-thymidylate synthase from Leishmania (Viannia) and its evaluation as a drug target (2013), Biomedica, 33, 393-401 .
[Kumar 2014] Kumar, V.P.; Cisneros, J.A.; Frey, K.M.; Castellanos-Gonzalez, A.; Wang, Y.; Gangjee, A.; White, A.C.; Jorgensen, W.L.; Anderson, K.S. Structural studies provide clues for analog design of specific inhibitors of Cryptosporidium hominis thymidylate synthase-dihydrofolate reductase (2014), Bioorg. Med. Chem. Lett., 24, 4158-4161 .
[Srinivasan 2015a] Srinivasan, B.; Tonddast-Navaei, S.; Skolnick, J. Ligand binding studies, preliminary structure-activity relationship and detailed mechanistic characterization of 1-phenyl-6,6-dimethyl-1,3,5-triazine-2,4-diamine derivatives as inhibitors of Escherichia coli dihydrofolate reductase (2015), Eur. J. Med. Chem., 103, 600-614 .
[Srinivasan 2015b] Srinivasan, B.; Skolnick, J. Insights into the slow-onset tight-binding inhibition of Escherichia coli dihydrofolate reductase detailed mechanistic characterization of pyrrolo [3,2-f] quinazoline-1,3-diamine and its derivatives as novel tight-binding inhibitors (2015), FEBS J., 282, 1922-1938 .
[Hughes 2015] Hughes, L.; Carton, R.; Minguzzi, S.; McEntee, G.; Deinum, E.E.; OConnell, M.J.; Parle-McDermott, A. An active second dihydrofolate reductase enzyme is not a feature of rat and mouse, but they do have activity in their mitochondria (2015), FEBS Lett., 589, 1855-1862 .
[Gibson 2016] Gibson, M.W.; Dewar, S.; Ong, H.B.; Sienkiewicz, N.; Fairlamb, A.H. Trypanosoma brucei DHFR-TS revisited characterisation of a bifunctional and highly unstable recombinant dihydrofolate reductase-thymidylate synthase (2016), PLoS Negl. Trop. Dis., 10, e0004714 .
[Lim 2014] Lim, S.I.; Mizuta, Y.; Takasu, A.; Kim, Y.H.; Kwon, I. Site-specific bioconjugation of a murine dihydrofolate reductase enzyme by copper(I)-catalyzed azide-alkyne cycloaddition with retained activity (2014), PLoS ONE, 9, e98403 .
[Liu 2014] Liu, C.T.; Francis, K.; Layfield, J.P.; Huang, X.; Hammes-Schiffer, S.; Kohen, A.; Benkovic, S.J. Escherichia coli dihydrofolate reductase catalyzed proton and hydride transfers temporal order and the roles of Asp27 and Tyr100 (2014), Proc. Natl. Acad. Sci. USA, 111, 18231-18236 .
[Perez-Abraham 2016] Perez-Abraham, R.; Sanchez, K.; Alfonso, M.; Gubler, U.; Siekierka, J.; Goodey, N. Expression, purification and enzymatic characterization of Brugia malayi dihydrofolate reductase (2016), Protein Expr. Purif., 128, 81-85 .
[Wang 2016] Wang, N.; McCammon, J.A. Substrate channeling between the human dihydrofolate reductase and thymidylate synthase (2016), Protein Sci., 25, 79-86 .
[Loveridge 2009] Loveridge, E.; Rodriguez, R.; Swanwick, R.; Allemann, R. Effect of dimerization on the stability and catalytic activity of dihydrofolate reductase from the hyperthermophile Thermotoga maritima (2009), Biochemistry, 48, 5922-5933 .
[Guo 2013] Guo, J.; Loveridge, E.J.; Luk, L.Y.; Allemann, R.K. Effect of dimerization on dihydrofolate reductase catalysis (2013), Biochemistry, 52, 3881-3887 .
[Sah 2018] Sah, S.; Shah, R.; Govindan, A.; Varada, R.; Rex, K.; Varshney, U. Utilisation of 10-formyldihydrofolate as substrate by dihydrofolate reductase (DHFR) and 5-aminoimidazole-4-carboxamide ribonucleotide (AICAR) tranformylase/IMP cyclohydrolase (PurH) in Escherichia coli (2018), Microbiology, 164, 982-991 .
[Adesina 2021] Adesina, A.S.; Luk, L.Y.P.; Allemann, R.K. Cryo-kinetics reveal dynamic effects on the chemistry of human dihydrofolate reductase (2021), ChemBioChem, 22, 2410-2414 .
[Miyashita 2017] Miyashita, Y.; Ohmae, E.; Ikura, T.; Nakasone, K.; Katayanagi, K. Halophilic mechanism of the enzymatic function of a moderately halophilic dihydrofolate reductase from Haloarcula japonica strain TR-1 (2017), Extremophiles, 21, 591-602 .
[Khiralla 2019] Khiralla, G.; El-Tarras, A.; Elhariry, H. Dihydrofolate reductase thermosensitive (ts-dfrA) mutant induces dihydrofolate overproduction by Lactobacillus plantarum (2019), Food Biotechnol., 33, 17-33 .
[Burton 2018] Burton, M.; Abanobi, C.; Wang, K.; Ma, Y.; Rasche, M. Substrate specificity analysis of dihydrofolate/dihydromethanopterin reductase homologs in methylotrophic alpha-proteobacteria (2018), Front. Microbiol., 9, 2439 .
[Labine 2020] Labine, M.; DePledge, L.; Feirer, N.; Greenwich, J.; Fuqua, C.; Allen, K. Enzymatic and mutational analysis of the PruA pteridine reductase required for pterin-dependent control of biofilm formation in Agrobacterium tumefaciens (2020), J. Bacteriol., 202, e00098-20 .
[Kimuda 2019] Kimuda, M.P.; Laming, D.; Hoppe, H.C.; Tastan Bishop, Oe. Identification of novel potential inhibitors of pteridine reductase 1 in Trypanosoma brucei via computational structure-based approaches and in vitro inhibition assays (2019), Molecules, 24, 142 .
[Ittarat 2018] Ittarat, W.; Pornthanakasem, W.; Mungthin, M.; Suwandittakul, N.; Leelayoova, S.; Tarnchompoo, B.; Yuthavong, Y.; Kongkasuriyachai, D.; Leartsakulpanich, U. Characterization of Plasmodium knowlesi dihydrofolate reductase-thymidylate synthase and sensitivity to antifolates (2018), Parasitol. Int., 67, 787-792 .
[Tassone 2021] Tassone, G.; Landi, G.; Linciano, P.; Francesconi, V.; Tonelli, M.; Tagliazucchi, L.; Costi, M.P.; Mangani, S.; Pozzi, C. Evidence of pyrimethamine and cycloguanil analogues as dual inhibitors of Trypanosoma brucei pteridine reductase and dihydrofolate reductase (2021), Pharmaceuticals, 14, 636 .
[Tobias 2018] Tobias, A.M.; Toska, D.; Lange, K.; Eck, T.; Bhat, R.; Janson, C.A.; Rotella, D.P.; Gubler, U.; Goodey, N.M. Expression, purification, and inhibition profile of dihydrofolate reductase from the filarial nematode Wuchereria bancrofti (2018), PLoS ONE, 13, e0197173 .
[Rodrigues 2019] Rodrigues, J.V.; Ogbunugafor, C.B.; Hartl, D.L.; Shakhnovich, E.I. Chimeric dihydrofolate reductases display properties of modularity and biophysical diversity (2019), Protein Sci., 28, 1359-1367 .